Mutation-activated EGFR to PLCG-ERK signaling pathway
KEGG network element N00024, Homo sapiens
Type: Variant

Definition
EGFR* -> PLCG -> IP3 -> (Ca2+,DAG) -> PKC -> RAF -> MEK -> ERK -> CCND1

Steps
(1) EGFR* activates PLCG (PLCG1, PLCG2).
(2) PLCG leads to IP3 (D-myo-Inositol 1, 4, 5-trisphosphate).
(3) IP3 leads to (Ca2+,DAG) (Calcium cation, Diacylglycerol).
(4) (Ca2+,DAG) activates PKC (PRKCA, PRKCB, PRKCG).
(5) PKC activates RAF (ARAF, BRAF, RAF1).
(6) RAF activates MEK (MAP2K1, MAP2K2).
(7) MEK activates ERK (MAPK1, MAPK3).
(8) ERK activates CCND1.

Variants
- 1956v2 (EGFR*)  EGFR mutation in non-small cell lung cancer
- 1956v3 (EGFR*)  First generation TKI-resistant EGFR mutation

Metabolites
- D-myo-Inositol 1,4,5-trisphosphate (C01245)
- Calcium cation (C00076)
- Diacylglycerol (C00165)

Genes
- EGFR; epidermal growth factor receptor (GeneID 1956)
- PLCG1; phospholipase C gamma 1 (GeneID 5335)
- PLCG2; phospholipase C gamma 2 (GeneID 5336)
- PRKCA; protein kinase C alpha (GeneID 5578)
- PRKCB; protein kinase C beta (GeneID 5579)
- PRKCG; protein kinase C gamma (GeneID 5582)
- ARAF; A-Raf proto-oncogene, serine/threonine kinase (GeneID 369)
- BRAF; B-Raf proto-oncogene, serine/threonine kinase (GeneID 673)
- RAF1; Raf-1 proto-oncogene, serine/threonine kinase (GeneID 5894)
- MAP2K1; mitogen-activated protein kinase kinase 1 (GeneID 5604)
- MAP2K2; mitogen-activated protein kinase kinase 2 (GeneID 5605)
- MAPK1; mitogen-activated protein kinase 1 (GeneID 5594)
- MAPK3; mitogen-activated protein kinase 3 (GeneID 5595)
- CCND1; cyclin D1 (GeneID 595)

Network maps
- Non-small cell lung cancer (nt06266)
- Calcium signaling (cancer) (nt06220)

Pathways
- Non-small cell lung cancer (hsa05223)

Diseases
- Non-small cell lung cancer (H00014)

References
- Osada H and Takahashi T. Genetic alterations of multiple tumor suppressors and oncogenes in the carcinogenesis and progression of lung cancer. Oncogene 21:7421-34 (2002) doi:10.1038/sj.onc.1205802
